Pathway figure: Tactile twist: decoding the phenomena of mechanical itch and alloknesis
Paper: A tactile twist: decoding the phenomena of mechanical itch and alloknesis. Taylor Follansbee, et al. Front Mol Neurosci. 2023;16:1278151. PMC10523328, F2
Automatic matches of the figure's words to Homo sapiens gene names (unchecked): UCN3, NPY, FOXP2, CALCR, GRPR, GRP, PIEZO2, ITCH, PIEZO1, NPPB

Caption: Overview of mechanical itch and alloknesis signaling pathways. The mechanical itch and alloknesis pathways (Red and Blue neurons) are distinct from the chemical itch pathways (magenta neuron). Mechanical stimulation can activate Low Threshold Mechanoreceptors (LTMRs) through piezo2 expressing Merkel cells, projecting to the spinal cord where the LTMRs synapse onto neuropeptide Y- (Npy), urocortin3- (Ucn3), and neuropeptide Y receptor- (Npyr) expressing interneurons. Npy/Ucn3 neurons synapse onto calcitonin receptor like receptor (Calcr) expressing spinoparabrachial projection neurons. Mechanical stimulation also activates piezo1-expressing natriuretic peptide B (Nppb) pruriceptive neurons which express. This pathway is likely mediated through gastin releasing peptide- (Grp), gastrin releasing peptide receptor- (Grpr), and neurokinin 1 receptor- (Nk1r) expressing neurons. Other acronyms: toll like receptor 5 (Tlr5), non-peptidergic (NP).
